5,6,7,8-tetrahydromethanopterin biosynthesis in Methanopyrus kandleri (strain AV19 / DSM 6324 / JCM 9639 / NBRC 100938)

Class: Cofactor biosynthesis

Member: GTP cyclohydrolase MptA, gene mptA (MK0485), UniProt Q8TY21, EC 3.5.4.39
  GTP + H2O = 7,8-dihydroneopterin 2',3'-cyclic phosphate + formate + diphosphate + H(+) [RHEA:25860]
  Cofactors: Fe(2+)
  Evidence for the pathway: by sequence model
Member: Dihydroneopterin aldolase, gene mptD (MK0786), UniProt Q8TX89, EC 4.1.2.25
  7,8-dihydroneopterin = 6-hydroxymethyl-7,8-dihydropterin + glycolaldehyde [RHEA:10540]
  Function: Catalyzes the conversion of 7,8-dihydroneopterin (H2Neo) to 6-hydroxymethyl-7,8-dihydropterin (6-HMD).
  Evidence for the pathway: by sequence model
